Ortholog: multidrug efflux pump
KEGG ortholog K18989
Symbol: vexF

Functional classification
  KEGG Orthology (KO) > Brite Hierarchies > Protein families: signaling and cellular processes > Transporters
  Transporters > Other transporters > Electrochemical potential-driven transporters

Cross-references
  COG: COG0841
  TC: 2.A.6.2.30

References
  Rahman MM et al. Molecular cloning and characterization of all RND-type efflux transporters in Vibrio cholerae non-O1. Microbiol Immunol 51:1061-70 (2007) PMID:18037783
